A KEGG ortholog group

[Diseases]
* Faundes-Banka syndrome (H02653)

[Functional classification]
* KEGG Orthology (KO) > Brite Hierarchies > Protein families: genetic information processing > Translation factors
* Translation factors > Eukaryotic type > Initiation factors > eIF-5

The ortholog described above: translation initiation factor 5A
KEGG ortholog K03263
Symbol: EIF5A

[Genes in model organisms]
* Homo sapiens (human): EIF5AL1, EIF5A, EIF5A2
* Mus musculus (house mouse): Eif5a2, Eif5a
* Drosophila melanogaster (fruit fly): eEF5
* Caenorhabditis elegans (nematode): iff-2, iff-1
* Saccharomyces cerevisiae (budding yeast): HYP2, ANB1
* Arabidopsis thaliana (thale cress): ELF5A-1, FBR12, ELF5A-3
* Rattus norvegicus (rat): Eif5a, Eif5a2
* Danio rerio (zebrafish): eif5a, eif5a2
* Schizosaccharomyces pombe (fission yeast): tif512, tif51
* Oryza sativa japonica (Japanese rice): 4334177, 4342241, 4343796, 4352300

[Cross-references]
* COG: COG0231
* GO: 0003743

[References]
* Zanelli CF and Valentini SR. Is there a role for eIF5A in translation? Amino Acids 33:351-8 (2007) doi:10.1007/s00726-007-0533-0
* Zanelli CF et al. eIF5A binds to translational machinery components and affects translation in yeast. Biochem Biophys Res Commun 348:1358-66 (2006) doi:10.1016/j.bbrc.2006.07.195
